Pathway figure: How does cancer cell metabolism affect tumor migration and invasion?
Paper: How does cancer cell metabolism affect tumor migration and invasion?. Tianyu Han, et al. Cell Adh Migr. 2013 Sep 1;7(5):395-403. PMC3903682, F2

Caption: Figure 2. In cancer cells, glycolysis is used to produce ATP and provides substrates to the pentose phosphate pathway for nucleotide synthesis. Glutamine metabolism mainly supply for metabolic intermediates for macromolecular synthesis.
